Relations of Homo sapiens OR52A4P in Comparative Toxicogenomics Database, through Pathway Commons
Pathway Commons computed the links between genes from records about chemicals. Many just mean that two genes share a chemical or a treatment in the cited papers.

OR52A4P is affected by CGP 52608 [PMID 28238834]; aflatoxin B1 [PMID 27153756]; benzo[a]pyrene [PMID 27901495].
OR52A4P is in a complex with RORA.